Pathway figure: IGF-1R and EGFR/HER2crosstalk occurs by two main mechanisms
Paper: IGF System in Cancer. S. John Weroha, et al. Endocrinol Metab Clin North Am. ;41(2):335-350. PMC3614012, F2
Text mining of the figure suggests these Homo sapiens genes: IGF1, IGF2, EGFR, IGF1R

Caption: IGF-1R and EGFR/HER2crosstalk occurs by two main mechanisms. Since both pathways share a common signal transduction mediator, IRS1, resistance to inhibition of one receptor pathway can result from activation of IRS1 by the alternate receptor pathway. In addition, the formation of IGF-1R and EGFR/HER2 heterodimers increases the functional pool of receptors capable of binding IGF or EGFR/HER2 ligands, thus conferring resistance to single-agent targeted therapy.Legend: Insulin like growth factor (IGF), IGF receptor 1 (IGF-1R), Hybrid receptors (Hybrid-Rs), epidermal growth factor receptor (EGFR), human epidermal growth factor receptor 2 (HER2), insulin receptor substrate 1 (IRS1), phosphatidylinositol 3-kinase (PI3K)
